Ptma
Organism: Mus musculus
Protein name: Prothymosin alpha

Receptors in cell-cell communication lists:
- Vipr1 (Vasoactive intestinal polypeptide receptor 1): listed by Cain 2020, CellTalkDB, OmniPath ligrecextra, Skelly 2018; PMID 8886855